MNXR153621: 5-Formyltetrahydrofolate cyclo-ligase (ADP-forming)

Reaction: (6S)-5-formyl-5,6,7,8-tetrahydrofolate + ATP = ADP + (6R)-5,10-methenyltetrahydrofolate + phosphate
Mass and charge balanced.
Compounds:
- (6S)-5-formyl-5,6,7,8-tetrahydrofolate (MNXM1091982; chebi:57457), C20H21N7O7, charge -2, SMILES NC1=NC2=C(C(=O)N1)N(C=O)[C@@H](CNC1=CC=C(C(=O)N[C@@H](CCC(=O)[O-])C(=O)[O-])C=C1)CN2
- ATP (MNXM3; chebi:30616), C10H12N5O13P3, charge -4, SMILES NC1=NC=NC2=C1N=CN2[C@@H]1O[C@H](COP(=O)([O-])OP(=O)([O-])OP(=O)([O-])[O-])[C@@H](O)[C@H]1O
- ADP (MNXM40333; chebi:456216), C10H12N5O10P2, charge -3, SMILES NC1=NC=NC2=C1N=CN2[C@@H]1O[C@H](COP(=O)([O-])OP(=O)([O-])[O-])[C@@H](O)[C@H]1O
- (6R)-5,10-methenyltetrahydrofolate (MNXM511; chebi:57455), C20H20N7O6, charge -1, SMILES NC1=NC2=C(C(=O)N1)[N+]1=CN(C3=CC=C(C(=O)N[C@@H](CCC(=O)[O-])C(=O)[O-])C=C3)C[C@H]1CN2
- phosphate (MNXM9; chebi:43474), HO4P, charge -2, SMILES [H]OP(=O)([O-])[O-]
EC numbers: 6.3.3.2 (5-formyltetrahydrofolate cyclo-ligase)

The same reaction in each source database:
- BiGG FTCL (5-Formyltetrahydrofolate cyclo-ligase (ADP-forming)): ADP C10H12N5O10P2 + 5,10-Methenyltetrahydrofolate + Phosphate = 5-Formyltetrahydrofolate + ATP C10H12N5O13P3 + H+
- BiGG FTHFCL (5 formethyltetrahydrofolate cyclo ligase): ADP C10H12N5O10P2 + 5,10-Methenyltetrahydrofolate + Phosphate = 5-Formyltetrahydrofolate + ATP C10H12N5O13P3
- BiGG FTHFCL_1 (5 formyltetrahydrofolate cyclo ligase): ADP C10H12N5O10P2 + 5,10-Methenyltetrahydrofolate + Phosphate = ATP C10H12N5O13P3 + 5 Formyltetrahydrofolate
- BiGG FTHFCLm (5 formethyltetrahydrofolate cyclo ligase mitochondrial): ADP C10H12N5O10P2 + 5,10-Methenyltetrahydrofolate + Phosphate = 5-Formyltetrahydrofolate + ATP C10H12N5O13P3
- KEGG R02301 (5-formyltetrahydrofolate cyclo-ligase (ADP-forming)): ATP + Folinic acid + H+ <=> ADP + Orthophosphate + 5,10-Methenyltetrahydrofolate
- Rhea 10488: (6S)-5-formyl-5,6,7,8-tetrahydrofolate + ATP = (6R)-5,10-methenyltetrahydrofolate + ADP + phosphate
- SABIO-RK 2263: ATP + 5-Formyltetrahydrofolate = ADP + Phosphate + 5,10-Methenyltetrahydrofolate
- ModelSEED rxn01653 (5-Formyltetrahydrofolate cyclo-ligase (ADP-forming); 5,10-methenyltetrahydrofolate synthetase; 5-formethyltetrahydrofolate cyclo-ligase; 5-formyltetrahydrofolate cyclo-ligase; 5-formyltetrahydrofolate cyclo-ligase (ADP-forming); 5-formyltetrahydrofolate cyclodehydrase; R02301; formyltetrahydrofolic cyclodehydrase): ATP + 5-Formyltetrahydrofolate = ADP + Phosphate + 5-10-Methenyltetrahydrofolate
- ModelSEED rxn18967 (5-formyltetrahydrofolate cyclo-ligase (ADP-forming); 5,10-methenyltetrahydrofolate synthetase; 5-FORMYL-THF-CYCLO-LIGASE-RXN.m; 5-Formyltetrahydrofolate cyclo-ligase (ADP-forming); 5-formethyltetrahydrofolate cyclo-ligase; 5-formyltetrahydrofolate cyclo-ligase; 5-formyltetrahydrofolate cyclodehydrase; formyltetrahydrofolic cyclodehydrase): ATP + 5-Formyltetrahydrofolate = ADP + Phosphate + 5-10-Methenyltetrahydrofolate
- ModelSEED rxn32228 (5-formyltetrahydrofolate cyclo-ligase; 5,10-methenyltetrahydrofolate synthetase; 5-Formyltetrahydrofolate cyclo-ligase (ADP-forming); 5-formethyltetrahydrofolate cyclo-ligase; 5-formyltetrahydrofolate cyclo-ligase (ADP-forming); 5-formyltetrahydrofolate cyclodehydrase; formyltetrahydrofolic cyclodehydrase; rxn116_p): ATP + 5-Formyltetrahydrofolate = ADP + Phosphate + 5-10-Methenyltetrahydrofolate
- VMH FTHFCL: ATP + 5-formyltetrahydrofolate(2-) => ADP + hydrogenphosphate + 5,10-Methenyltetrahydrofolate
- VMH r0523: ATP + 5-formyltetrahydrofolate(2-) => ADP + hydrogenphosphate + 5,10-Methenyltetrahydrofolate
